MNXR168685: phycobiliprotein cysteine-84 phycobilin lyase

Reaction: apo-L-cysteinyl(84)-[allophycocyanin beta-subunit] + (2R,3E)-phycocyanobilin = phycocyanobilin-L-cysteinyl(84)-[allophycocyanin beta-subunit]
Not balanced or not checked.
Compounds:
- apo-L-cysteinyl(84)-[allophycocyanin beta-subunit] (MNXM1090265; rheaG:11232)
- (2R,3E)-phycocyanobilin (MNXM1371522; chebi:85275), C33H36N4O6, charge -2, SMILES C/C=C1C(=C/C2=N/C(=C\C3=C(CCC(=O)[O-])C(C)=C(/C=C4\NC(=O)C(CC)=C4C)N3)C(CCC(=O)[O-])=C2C)/NC(=O)[C@@H]/1C
- phycocyanobilin-L-cysteinyl(84)-[allophycocyanin beta-subunit] (MNXM1090271; rheaG:11240)
EC numbers: 4.4.1.29 (phycobiliprotein cysteine-84 phycobilin lyase)

The same reaction in each source database:
- Rhea 45500: phycocyanobilin-L-cysteinyl(84)-[allophycocyanin beta-subunit] = apo-L-cysteinyl(84)-[allophycocyanin beta-subunit] + (2R,3E)-phycocyanobilin
